MNXR181718: aldehyde dehydrogenase [NAD(P)+]

Reaction: NADH + (3R)-3-isopropenyl-6-oxoheptanoate = (6E)-8-oxogeranial + NAD(+) + H2O
Not balanced or not checked.
Compounds:
- NADH (MNXM10; chebi:57945), C21H27N7O14P2, charge -2, SMILES NC(=O)C1=CN([C@@H]2O[C@H](COP(=O)([O-])OP(=O)([O-])OC[C@H]3O[C@@H](N4C=NC5=C4N=CN=C5N)[C@H](O)[C@@H]3O)[C@@H](O)[C@H]2O)C=CC1
- (3R)-3-isopropenyl-6-oxoheptanoate (MNXM3124; chebi:29001), C10H15O3, charge -1, SMILES C=C(C)[C@H](CCC(C)=O)CC(=O)[O-]
- (6E)-8-oxogeranial (MNXM1790; chebi:64239), C10H14O2, charge 0, SMILES C/C(C=O)=C\CC/C(C)=C/C=O
- NAD(+) (MNXM8; chebi:57540), C21H26N7O14P2, charge -1, SMILES NC(=O)C1=CC=C[N+]([C@@H]2O[C@H](COP(=O)([O-])OP(=O)([O-])OC[C@H]3O[C@@H](N4C=NC5=C4N=CN=C5N)[C@H](O)[C@@H]3O)[C@@H](O)[C@H]2O)=C1
- H2O (WATER; mnx:WATER), H2O, charge 0, SMILES [H]O[H]
EC numbers: 1.2.1.5 (aldehyde dehydrogenase [NAD(P)(+)])

The same reaction in each source database:
- ModelSEED rxn36401 (aldehyde dehydrogenase [NAD(P)+]; ALDEHYDE-DEHYDROGENASE-NADORNOP+-RXN.c.metaexp.CPD-10053_CPD-9978_NAD_NADH; ALDH; aldehyde:NAD(P)+ oxidoreductase): H2O + NAD + 8-Oxogeranial = NADH + (3R)-3-Isopropenyl-6-oxoheptanoate
